CBX5: innate immunity interactions
Curated in InnateDB. Organism: Homo sapiens.

- Phosphorylation of CBX5 by SRPK1 (phosphorylation reaction; SRPK1 as enzyme, CBX5 as enzyme target). protein kinase assay, PMID 23602568
- RB1 physically interacts with CBX5 (physical interaction). coimmunoprecipitation, monocyte, histiocytic lymphoma cell, PMID 15485920
- ZNF114 interacts with CBX5 (physical association). anti tag coimmunoprecipitation, epithelial cell, embryonic kidney cell line, PMID 26186194
- ZNF562 interacts with CBX5 (physical association). anti tag coimmunoprecipitation, epithelial cell, embryonic kidney cell line, PMID 26186194
- ZNF621 interacts with CBX5 (physical association). anti tag coimmunoprecipitation, epithelial cell, embryonic kidney cell line, PMID 26186194